SIX6: pathway-derived functional interactions
Reactome functional interaction network. Organism: Homo sapiens.

- SIX6 is acted on by [expression control] CTBP2.